Target family: Lysyl oxidases
Class: enzyme

Members:
- lysyl oxidase: LOX (lysyl oxidase)
- lysyl oxidase like 2: LOXL2 (lysyl oxidase like 2)